MSH2: innate immunity interactions
Curated in InnateDB. Organism: Homo sapiens.

- MECOM interacts with MSH2 (physical association). anti bait coimmunoprecipitation, epithelial cell, ovary adenocarcinoma cell line, PMID 23858473
- MSH2 interacts with CDK2 (physical association). coimmunoprecipitation, embryonic stem cell line, PMID 21319273; affinity chromatography technology, PMID 21319273